Pathway figure: Atoh1 as a Coordinator of Sensory Hair Cell Development and Regeneration in the Cochlea
Paper: Atoh1 as a Coordinator of Sensory Hair Cell Development and Regeneration in the Cochlea. Sungsu Lee, et al. Chonnam Med J. 2017 Jan;53(1):37-46. PMC5299128, F6
Automatic matches of the figure's words to Homo sapiens gene names (unchecked): PSC, JAG1, ATOH1

Caption: . Factors that direct sensory hair cell fate in the inner ear. Beginning at otic placode stages, FGF signaling regulates otic placode development as well as early stage of otocyst formation. A gradient of Wnt signaling determines the size of otic placode. Wnt pathway interacts with notch pathway. FGF signals are upstream activators of Atoh1 genes during the development of prosensory cells. Final sensory hair cell development is regulated by the expression of Atoh1. Supporting cell development is activated by the expression of notch pathway.
